Pathway figure: Breast cancer related pathways
Paper: Expression of the three components of linear ubiquitin assembly complex in breast cancer. Amirhossein Kharman-Biz, et al. PLoS One. 2018;13(5):e0197183. PMC5953448, F2
Automatic matches of the figure's words to Homo sapiens gene names (unchecked): RNF31, RBCK1, SHARPIN

Caption: Pathway 1; The LUBAC complex, consisting of RBCK1, RNF31 and SHARPIN, has been shown to activate NFkB signaling. Pathway 2; RBCK1 has been shown to regulate ERalpha transcription. Pathway 3; RNF31 has been shown to regulate ERalpha stability presumably via monoubiquitination.
